Curated chemical-gene interactions, Comparative Toxicogenomics Database
Organism: Rattus norvegicus

Interactions in context:
- the compound inhibits the reaction [nickel sulfate results in increased expression of BAK1 mRNA] (PMID 28296042)
- the compound inhibits the reaction [nickel sulfate results in increased expression of BAK1 protein] (PMID 28296042)
- the compound inhibits the reaction [Hexachlorocyclohexane results in increased expression of BCL2L1 protein] (PMID 22001173)
- the compound inhibits the reaction [nickel sulfate results in increased expression of CASP12 mRNA] (PMID 28296042)
- the compound inhibits the reaction [nickel sulfate results in increased expression of CASP12 protein] (PMID 28296042)
- the compound inhibits the reaction [Hexachlorocyclohexane results in increased activity of CASP3 protein] (PMID 22001173)
- the compound inhibits the reaction [nickel sulfate results in increased expression of CASP3 protein] (PMID 28296042)
- the compound inhibits the reaction [Hexachlorocyclohexane results in increased activity of CASP9 protein] (PMID 22001173)
- the compound inhibits the reaction [nickel sulfate results in increased expression of CASP9 mRNA] (PMID 28296042)
- the compound inhibits the reaction [nickel sulfate results in increased expression of CASP9 protein] (PMID 28296042)
- the compound inhibits the reaction [nickel sulfate results in increased expression of CYCS mRNA] (PMID 28296042)
- the compound inhibits the reaction [nickel sulfate results in increased expression of DDIT3 mRNA] (PMID 28296042)
- the compound inhibits the reaction [nickel sulfate results in increased expression of DDIT3 protein] (PMID 28296042)
- the compound inhibits the reaction [nickel sulfate results in increased expression of HSPA5 mRNA] (PMID 28296042)
- the compound inhibits the reaction [nickel sulfate results in increased expression of HSPA5 protein] (PMID 28296042)
- the compound inhibits the reaction [nickel sulfate results in decreased expression of STAR mRNA] (PMID 29567110)
- the compound inhibits the reaction [nickel sulfate results in decreased expression of STAR protein] (PMID 29567110)

Effects on cell and tissue processes:
- the compound inhibits the reaction [nickel sulfate results in increased apoptotic process], in Leydig Cells, Cells, Cultured (PMID 28296042)
- [the compound results in decreased abundance of Reactive Oxygen Species] inhibits the reaction [Palmitic Acid results in increased negative regulation of mitochondrial membrane potential], in Myocytes, Cardiac, Cell Line, Mitochondria (PMID 35235096)
- the compound inhibits the reaction [nickel sulfate results in increased reactive oxygen species biosynthetic process], in Leydig Cells, Cells, Cultured (PMID 28296042, 29567110)
- the compound inhibits the reaction [[CGA protein co-treated with nickel sulfate] results in decreased testosterone biosynthetic process], in Leydig Cells, Cells, Cultured (PMID 29567110)

Compound: TEMPO (MeSH C003959)
